Target: RAB10
Organism: Homo sapiens
Identifier: P61026
Protein name: Ras-related protein Rab-10

Regulation collected from pathway and interaction resources:
1. LRRK2 (Leucine-rich repeat serine/threonine-protein kinase 2) inhibits RAB10 [IntAct, PhosphoSite, REACH, SIGNOR, Sparser, iPTMnet; PMID 26824392, 28860483, 29127255, 29308544, 29562525, 31054512, 31618685, 31920513, 32250352, 32601174, 32903744, 34125248, 35071308]
2. Signalling regulators without a cited paper, each inhibits RAB10: TBC1D1 [KEGG]
3. AR (Androgen receptor) regulates transcription of RAB10 [HTRIdb; PMID 20610535]
4. hsa-miR-519d-3p targets the mRNA of RAB10 [miRTarBase; PMID 32346312]
5. Phosphorylation at Thr73 by LRRK2 [PhosphoSite, REACH, SIGNOR, Sparser; PMID 26824392, 28860483, 29127255, 29308544, 29562525, 31054512, 31618685, 31920513, 32250352, 32601174, 32903744, 34125248, 35071308]
6. Binding partners, no direction known: MTNR1A [HINT, HPRD, SPIKE; PMID 17215244, 26514267, 17145710]; SEPTIN9 [HPRD, SPIKE; PMID 16169070]

Intercellular roles and location: intracellular